Pathway figure: A working model proposed for bacterial biotin metabolism and its regulatory mechanism by BioR
Paper: Brucella BioR Regulator Defines a Complex Regulatory Mechanism for Bacterial Biotin Metabolism. Youjun Feng, et al. J Bacteriol. 2013 Aug;195(15):3451-3467. PMC3719536, F1

Caption: A working model proposed for bacterial biotin metabolism and its regulatory mechanism by BioR. (A) Schematic diagram for the bacterial biotin de novo biosynthetic pathway and its alternative scavenging route; (B) BioR represses biotin biosynthesis pathway in A. tumefaciens; (C) negative autoregulation of BioR and its repression of both the biotin biosynthesis pathway and biotin transport system in Brucella.
